# nikR regulon

Organism: Escherichia coli str. K-12 substr. MG1655
Source: Abasy Atlas

Repressed targets (6):
- nikB (b3477), nickel ABC transporter - membrane subunit: strong evidence
- nikC (b3478), nickel ABC transporter - membrane subunit: strong evidence
- nikA (b3476), nickel ABC transporter - periplasmic binding protein: strong evidence
- nikD (b3479), nickel ABC transporter - ATP binding subunit: strong evidence
- nikE (b3480), nickel ABC transporter - ATP binding subunit: strong evidence
- nikR (b3481), NikR DNA-binding transcriptional repressor, Ni-binding: strong evidence

Regulator gene: b3481, DNA-binding transcriptional repressor NikR
